Organism: Chlorobaculum tepidum (strain ATCC 49652 / DSM 12025 / NBRC 103806 / TLS) (Chlorobium tepidum)

Sub-pathway: D-glycero-alpha-D-manno-heptose 7-phosphate and D-glycero-beta-D-manno-heptose 7-phosphate from sedoheptulose 7-phosphate
Step 1 of 1: Phosphoheptose isomerase, gene gmhA (CT2038), UniProt Q8KAW3, EC 5.3.1.28
  2 D-sedoheptulose 7-phosphate = D-glycero-alpha-D-manno-heptose 7-phosphate + D-glycero-beta-D-manno-heptose 7-phosphate [RHEA:27489]
  Cofactors: Zn(2+)
  Location: Cytoplasm
  Function: Catalyzes the isomerization of sedoheptulose 7-phosphate in D-glycero-D-manno-heptose 7-phosphate.
  Evidence for the pathway: by sequence model

Pathway: D-glycero-D-manno-heptose 7-phosphate biosynthesis (carbohydrate biosynthesis) in Chlorobaculum tepidum (strain ATCC 49652 / DSM 12025 / NBRC 103806 / TLS) (Chlorobium tepidum).
